MNXR186916: long-chain fatty acid adenylyltransferase FadD28

Reaction: diphosphate + AMP = ATP + a long-chain fatty acid + ACP
Not balanced or not checked.
Compounds:
- diphosphate (MNXM11; chebi:33019), HO7P2, charge -3, SMILES [H]OP(=O)([O-])OP(=O)([O-])[O-]
- AMP (MNXM728294; chebi:456215), C10H12N5O7P, charge -2, SMILES NC1=NC=NC2=C1N=CN2[C@@H]1O[C@H](COP(=O)([O-])[O-])[C@@H](O)[C@H]1O
- ATP (MNXM3; chebi:30616), C10H12N5O13P3, charge -4, SMILES NC1=NC=NC2=C1N=CN2[C@@H]1O[C@H](COP(=O)([O-])OP(=O)([O-])OP(=O)([O-])[O-])[C@@H](O)[C@H]1O
- a long-chain fatty acid (MNXM726854; metacycM:Long-Chain-Fatty-Acids), C13H24O2*, charge -1, SMILES [*]CCCCCCCCCCCCC(=O)[O-]
- ACP (MNXM740696; seedM:cpd11493)
EC numbers: 6.2.1.49 (long-chain fatty acid adenylyltransferase FadD28)

The same reaction in each source database:
- ModelSEED rxn46514: ATP + ACP + Long-Chain-Fatty-Acids = PPi + AMP
